Fuzhuan brick tea polysaccharide-3 (FBTPS-3) consist of rhamnose and galacturonic acid (can group to rhamnogalacturonan/pectic polysaccharide) degradation locus of Bacteroides ovatus strain ATCC 8483 (PUL0747)
============================================================

Experimentally studied polysaccharide utilization locus (dbCAN-PUL).
Substrate: Fuzhuan brick tea polysaccharide-3 (FBTPS-3) consist of rhamnose and galacturonic acid (can group to rhamnogalacturonan/pectic polysaccharide)
Direction: degradation
Organism: Bacteroides ovatus strain ATCC 8483
Genome: NZ_CP012938.1, 2036824-2056868
Loci: Bovatus_RS08285-Bovatus_RS08335 (Bovatus_01697-Bovatus_01708)
Evidence: high performance gel permeation chromatography, gas chromatography, RNA-seq, differential gene expression
PMID: 38890895
CAZyme families: GH2,GH20,GH29|CBM32
Paper: The Utilization by Bacteroides spp. of a Purified Polysaccharide from Fuzhuan Brick Tea. 38890895, Foods. 2024 May 26;13(11):1666. doi: 10.3390/foods13111666.

In the present study, four Bacteroides species that could degrade Fuzhuan brick tea polysaccharide-3 (FBTPS-3) were isolated from human feces and identified to be Bacteroides ovatus, B. uniformis, B. fragilis and B. thetaiotaomicron. The four Bacteroides species showed growth on FBTPS-3 as the carbon source, and B. ovatus showed the best capability for utilizing FBTPS-3 among the four species since B. ovatus could utilize more FBTPS-3 during 24 h fermentation. Moreover, the four Bacteroides species could metabolize FBTPS-3 and promote the production of acetic, propionic and isovaleric acids. Transcriptome analysis of B. ovatus revealed that 602 genes were up-regulated by FBTPS-3, including two carbohydrate-active enzyme clusters and four polysaccharide utilization loci (PULs). The PUL 1 contained GH28 family that could hydrolyze rhamnogalacturonan and other pectic substrates, which was in line with our previous work that rhamnose and galacturonic acid were the main component monosaccharides of FBTPS-3. Collectively, the results suggested that FBTPS-3 could be utilized by Bacteroides spp., and it might be developed as a promising prebiotic targeting Bacteroidetes in intestinal environment.

Genes in order:

Bovatus_RS08285, 1-1176 (-): transporter, TC 1.A.23.4.5
Bovatus_RS08290, 1319-3136 (-): CAZyme, GH29 + CBM32
Bovatus_RS08295, 3281-6367 (-): CAZyme, GH2
Bovatus_RS08300, 6535-8859 (-): CAZyme, GH20
Bovatus_RS08305, 8878-10461 (-): sulfatase
Bovatus_RS08310, 10736-12550 (-): RagB/SusD family nutrient uptake outer membrane protein
Bovatus_RS08315, 12573-15779 (-): transporter, TC 1.B.14.6.1
Bovatus_RS08325, 16634-17254 (-): hypothetical protein
Bovatus_RS08335, 18063-20045 (-): signal transduction protein, HisKA,HATPase_c,Response_reg